MNXR160225: reaction in the MetaNetX namespace

Reaction: Hydroxyphthioceranoyl-CoA (MNXM1093200) + SL659 (MNXM1094123) = SL1278 (SL-1 precursor) (MNXM1094122) + CoA (MNXM727276)
Not balanced or not checked.

The same reaction in each source database:
- BiGG PAPA1: Coenzyme A + SL1278 (SL-1 precursor) = Hydroxyphthioceranoyl-CoA + SL659
